# pyrroloquinoline-quinone synthase
KEGG ortholog K06137
Symbol: pqqC
EC: 1.3.3.11

## Functional classification
* KEGG Orthology (KO) > Not Included in Pathway or Brite > Unclassified: metabolism > Enzymes with EC numbers
* Enzymes > 1. Oxidoreductases > 1.3  Acting on the CH-CH group of donors > 1.3.3  With oxygen as acceptor > 1.3.3.11  pyrroloquinoline-quinone synthase

## Genes in model organisms
* Pseudomonas aeruginosa PAO1: pqqC

## Cross-references
* COG: COG5424
* GO: 0033732

## References
* Magnusson OT et al. Quinone biogenesis: Structure and mechanism of PqqC, the final catalyst in the production of pyrroloquinoline quinone. Proc Natl Acad Sci U S A 101:7913-8 (2004) PMID:15148379 [pqqC]
* Toyama H et al. Sequence analysis of pqq genes required for biosynthesis of pyrroloquinoline quinone in Methylobacterium extorquens AM1 and the purification of a biosynthetic intermediate. Microbiology 143 ( Pt 2):595-602 (1997) PMID:9043136 [pqqCD]
